MNXR172872: dihydrolipoyl dehydrogenase

Reaction: NADH + (S)-lipoic acid + H(+) = (S)-dihydrolipoic acid + NAD(+)
Mass and charge balanced.
Compounds:
- NADH (MNXM10; chebi:57945), C21H27N7O14P2, charge -2, SMILES NC(=O)C1=CN([C@@H]2O[C@H](COP(=O)([O-])OP(=O)([O-])OC[C@H]3O[C@@H](N4C=NC5=C4N=CN=C5N)[C@H](O)[C@@H]3O)[C@@H](O)[C@H]2O)C=CC1
- (S)-lipoic acid (MNXM1371178; chebi:43796), C8H14O2S2, charge 0, SMILES O=C(O)CCCC[C@H]1CCSS1
- H(+) (MNXM1; mnx:PROTON), H, charge 1, SMILES [H+]
- (S)-dihydrolipoic acid (MNXM31817; chebi:30318), C8H16O2S2, charge 0, SMILES O=C(O)CCCC[C@H](S)CCS
- NAD(+) (MNXM8; chebi:57540), C21H26N7O14P2, charge -1, SMILES NC(=O)C1=CC=C[N+]([C@@H]2O[C@H](COP(=O)([O-])OP(=O)([O-])OC[C@H]3O[C@@H](N4C=NC5=C4N=CN=C5N)[C@H](O)[C@@H]3O)[C@@H](O)[C@H]2O)=C1
EC numbers: 1.8.1.4 (dihydrolipoyl dehydrogenase)

The same reaction in each source database:
- SABIO-RK 15098: NADH + H+ + (S)-Lipoic acid = NAD+ + (S)-Dihydrolipoic acid
